Relations of Homo sapiens TPGS2 in Comparative Toxicogenomics Database, through Pathway Commons

TPGS2 is affected by 17beta-estradiol [PMID 14699072]; Lactic Acid [PMID 30851411]; N(alpha)-methyl-L-tryptophan [PMID 31054353]; aflatoxin B1 [PMID 27153756]; all-trans-retinoic acid [PMID 21934132]; aristolochic acid A [PMID 33212167]; bisphenol A [PMID 30903817]; carbamazepine [PMID 25979313]; cyclosporin A [PMID 20106945, 25562108, 27989131]; hydrogen peroxide [PMID 20044591]; temozolomide [PMID 31758290]; tert-butyl hydroperoxide [PMID 15336504]; valproic acid [PMID 23179753, 25979313, 29154799].